Efficient co‐production of propionic acid and succinic acid by Propionibacterium acidipropionici using membrane separation coupled technology
Efficient co‐production of propionic acid and succinic acid by Propionibacterium acidipropionici using membrane separation coupled technology. Xiaolian Li, et al. Eng Life Sci. 2021 Jun;21(6):429-437. PMC8182284, F1

The metabolic pathway of PA in Propionibacteria
